Compound: 7,12-Dimethylbenz[a]anthracene 5,6-oxide
KEGG compound C19604
Also called: DMBA-5,6-epoxide

[Properties]
  Formula: C20H16O
  Exact mass: 272.1201
  Mol weight: 272.34

[Reactions]
  7,12-Dimethylbenz[a]anthracene + Oxygen + NADPH + H+ <=> 7,12-Dimethylbenz[a]anthracene 5,6-oxide + H2O + NADP+ (R09442, EC 1.14.14.1)
  7,12-Dimethylbenz[a]anthracene 5,6-oxide + H2O <=> trans-5,6-Dihydro-5,6-dihydroxy-7,12-dimethylbenz[a]anthracene (R09443, EC 3.3.2.9)

[Pathways]
  Metabolism of xenobiotics by cytochrome P450 (map00980)

[Cross-references]
  CAS: 39834-38-3
  PubChem: 124490273
  ChEBI: 82590
